RCSD1
Type: protein
Organism: Homo sapiens
Identifier: Q6JBY9
Protein name: CapZ-interacting protein

Curated causal relations that act on it:
MAPK12 (Mitogen-activated protein kinase 12) down-regulates the activity of RCSD1 by phosphorylation at Ser108 (LPGASPKsPGLKAMV).
  Evidence (PMID 15850461; in vitro): Peptide T2 was sequenced and shown to comprise residues 79–112 of CapZIP, phosphorylated at Ser-108 (Figure 2B). The identity of peptide T1 is unknown. These experiments established that the SAPK3/p38γ substrate was CapZIP. Using this antibody, we showed by immunoblotting that bacterially expressed CapZIP was phosphorylated at Ser-108 by SAPK4/p38δ, JNK1α1 and ERK2 in vitro, as well as by SAPK3/p38γ (results not shown). An important clue to the function of CapZIP and its phosphorylation came from the finding that it binds to the actin-capping protein CapZ (Figure 7A), and that cellular stresses trigger the dissociation of these two proteins (Figure 7B).Such an effect is presumably lost when CapZIP is phosphorylated and dissociates from CapZ.

MAPK13 (Mitogen-activated protein kinase 13) down-regulates the activity of RCSD1 by phosphorylation at Ser68 (GQNGEEKsPPNASHP).
  Evidence (PMID 15850461; in vitro): CapZIP was also phosphorylated rapidly by SAPK3/p38γ and SAPK4/p38δ, and even faster and more extensively by JNK1α1, these protein kinases phosphorylating CapZIP in vitro to >3, approx. 2 and >5 mol of phosphate/mol of protein respectively within a few minutes. Following tryptic digestion and C18 chromatography, further sites phosphorylated by JNK1α1 were identified as Ser-68, Ser-83 and Ser-216 (results not shown), and are highlighted in Figure 3.Using this antibody, we showed by immunoblotting that bacterially expressed CapZIP was phosphorylated at Ser-108 by SAPK4/p38δ, JNK1α1 and ERK2 in vitro, as well as by SAPK3/p38γ (results not shown).An important clue to the function of CapZIP and its phosphorylation came from the finding that it binds to the actin-capping protein CapZ (Figure 7A), and that cellular stresses trigger the dissociation of these two proteins (Figure 7B).Such an effect is presumably lost when CapZIP is phosphorylated and dissociates from CapZ.

MAPK8 (Mitogen-activated protein kinase 8) down-regulates the activity of RCSD1 by phosphorylation at Ser83 (PKFKVKSsPLIEKLQ), Ser68 (GQNGEEKsPPNASHP), Ser216 (SKSKAPGsPLSSEGA).
  Evidence (PMID 15850461; in vitro): CapZIP was also phosphorylated rapidly by SAPK3/p38γ and SAPK4/p38δ, and even faster and more extensively by JNK1α1, these protein kinases phosphorylating CapZIP in vitro to >3, approx. 2 and >5 mol of phosphate/mol of protein respectively within a few minutes. Following tryptic digestion and C18 chromatography, further sites phosphorylated by JNK1α1 were identified as Ser-68, Ser-83 and Ser-216 (results not shown), and are highlighted in Figure 3.Using this antibody, we showed by immunoblotting that bacterially expressed CapZIP was phosphorylated at Ser-108 by SAPK4/p38δ, JNK1α1 and ERK2 in vitro, as well as by SAPK3/p38γ (results not shown).An important clue to the function of CapZIP and its phosphorylation came from the finding that it binds to the actin-capping protein CapZ (Figure 7A), and that cellular stresses trigger the dissociation of these two proteins (Figure 7B).Such an effect is presumably lost when CapZIP is phosphorylated and dissociates from CapZ.

MAPKAPK2 (MAP kinase-activated protein kinase 2) down-regulates the activity of RCSD1 by phosphorylation at Ser179 (RRFRRSQsDCGELGD), Ser244 (PPLRRSPsRTEKQEE).
  Evidence (PMID 15850461; in vitro): Human CapZIP was phosphorylated at Ser-179 and Ser-244 by MAPKAP-K2 (mitogen-activated protein kinase-activated protein kinase 2) or MAPKAP-K3 in vitro. In the present paper we have identified CapZIP as a protein that is phosphorylated exceptionally rapidly by several SAPKs in vitro (Figure 4), and which is expressed in muscles and immune cells. Both MAPKAP-K2 and MAPKAP-K3 phosphorylated CapZIP at Ser-179 in vitro. An important clue to the function of CapZIP and its phosphorylation came from the finding that it binds to the actin-capping protein CapZ (Figure 7A), and that cellular stresses trigger the dissociation of these two proteins (Figure 7B).Such an effect is presumably lost when CapZIP is phosphorylated and dissociates from CapZ.

MAPKAPK3 (MAP kinase-activated protein kinase 3) down-regulates the activity of RCSD1 by phosphorylation at Ser244 (PPLRRSPsRTEKQEE), Ser179 (RRFRRSQsDCGELGD).
  Evidence (PMID 15850461; in vitro): Human CapZIP was phosphorylated at Ser-179 and Ser-244 by MAPKAP-K2 (mitogen-activated protein kinase-activated protein kinase 2) or MAPKAP-K3 in vitro. In the present paper we have identified CapZIP as a protein that is phosphorylated exceptionally rapidly by several SAPKs in vitro (Figure 4), and which is expressed in muscles and immune cells. Both MAPKAP-K2 and MAPKAP-K3 phosphorylated CapZIP at Ser-179 in vitro. An important clue to the function of CapZIP and its phosphorylation came from the finding that it binds to the actin-capping protein CapZ (Figure 7A), and that cellular stresses trigger the dissociation of these two proteins (Figure 7B).Such an effect is presumably lost when CapZIP is phosphorylated and dissociates from CapZ.